Whsc1l1: innate immunity interactions
Curated in InnateDB. Organism: Mus musculus.

- Whsc1l1 interacts with Cxcl10 (transcriptional regulation; Cxcl10 dna). chromatin immunoprecipitation array, CD4-positive helper T cell, PMID 19710469
- Whsc1l1 interacts with Cxcl11 (transcriptional regulation; Cxcl11 dna). chromatin immunoprecipitation array, CD4-positive helper T cell, PMID 19710469
- Whsc1l1 interacts with Letm2 (transcriptional regulation; Letm2 dna). chromatin immunoprecipitation array, CD4-positive helper T cell, PMID 19710469
- Whsc1l1 interacts with Nsun4 (transcriptional regulation; Nsun4 dna). chromatin immunoprecipitation array, CD4-positive helper T cell, PMID 19710469
- Whsc1l1 interacts with Scnm1-ps (transcriptional regulation; Scnm1-ps dna). chromatin immunoprecipitation array, CD4-positive helper T cell, PMID 19710469
- Whsc1l1 interacts with Tmod4 (transcriptional regulation; Tmod4 dna). chromatin immunoprecipitation array, CD4-positive helper T cell, PMID 19710469